Relations of Homo sapiens 2-methylacetoacetyl-CoA(4-) in Recon X, through Pathway Commons
The pairs below are inferred automatically from reactions and complexes. Any citations are for those, not for the pair itself.

2-methylacetoacetyl-CoA(4-) is produced from (2S,3S)-3-hydroxy-2-methylbutanoyl-CoA(4-) [PMID 12872843]; acetyl-CoA(4-) [PMID 676035]; propionyl-CoA(4-) [PMID 676035].
2-methylacetoacetyl-CoA(4-) is used to produce (2S,3S)-3-hydroxy-2-methylbutanoyl-CoA(4-) [PMID 12872843]; acetyl-CoA(4-) [PMID 676035]; propionyl-CoA(4-) [PMID 676035].
2-methylacetoacetyl-CoA(4-) reacts with coenzyme A(4-) [PMID 676035].